A biochemical reaction

Equation
Caffeyl alcohol + S-Adenosyl-L-methionine <=> Coniferyl alcohol + S-Adenosyl-L-homocysteine

Compounds
  S-Adenosyl-L-methionine (C00019, C15H22N6O5S)
  S-Adenosyl-L-homocysteine (C00021, C14H20N6O5S)
  Coniferyl alcohol (C00590, C10H12O3)
  Caffeyl alcohol (C12206, C9H10O3)

Substrate-product pairs
  S-Adenosyl-L-methionine / S-Adenosyl-L-homocysteine (RC00003)
  Coniferyl alcohol / Caffeyl alcohol (RC00392)

Pathways
  Phenylpropanoid biosynthesis (map00940)
  Biosynthesis of secondary metabolites (map01110)

Name of this reaction: S-adenosyl-L-methionine:3,4-dihydroxy-trans-cinnamate 3-O-methyltransferase
KEGG reaction R06575

Enzymes
  caffeate O-methyltransferase (EC 2.1.1.68)

Orthologs
  caffeic acid 3-O-methyltransferase / acetylserotonin O-methyltransferase / flavone 3'-O-methyltransferase (COMT, K13066): Arabidopsis OMT1

Comment
  caffeic acid O-methyltransferase
